LST8 (SGD:S000004951)
Organism: Saccharomyces cerevisiae S288C
Type: Gene Ontology causal activity model

Annotated activities:
- LST8 acts in TOR signaling [mutant phenotype: PMID 12719473]
- LST8 acts in establishment or maintenance of actin cytoskeleton polarity [mutant phenotype: PMID 12408816]
- LST8 acts in mitochondria-nucleus signaling pathway [mutant phenotype: PMID 11742997]
- LST8 acts in regulation of cell growth [physical interaction: PMID 12408816]
- LST8 acts in signal transduction [mutant phenotype: PMID 12719473]
- LST8 acts in fungal-type cell wall organization [mutant phenotype: PMID 12719473]
Other statements:
- LST8 (located in Golgi membrane) [direct assay: PMID 12719473]
- LST8 (located in cytosol) [high throughput direct assay: PMID 26928762]
- LST8 (located in endosome membrane) [direct assay: PMID 12719473]
- LST8 (located in nuclear periphery) [direct assay: PMID 25817432]
- LST8 (part of TORC1 complex) [physical interaction: PMID 12408816]
- LST8 (part of TORC2 complex) [physical interaction: PMID 12408816]